estrone sulfate
Sus scrofa, Comparative Toxicogenomics Database, MeSH C017296

Interactions in context:
- Amoxicillin inhibits the reaction [SLCO1A2 protein results in increased uptake of estrone sulfate] (PMID 31287969)
- cefquinome inhibits the reaction [SLCO1A2 protein results in increased uptake of estrone sulfate] (PMID 31287969)
- Chlortetracycline inhibits the reaction [SLCO1A2 protein results in increased uptake of estrone sulfate] (PMID 31287969)
- Clarithromycin inhibits the reaction [SLCO1A2 protein results in increased uptake of estrone sulfate] (PMID 31287969)
- daidzein inhibits the reaction [SLCO1A2 protein results in increased uptake of estrone sulfate] (PMID 31287969)
- Doxycycline inhibits the reaction [SLCO1A2 protein results in increased uptake of estrone sulfate] (PMID 31287969)
- epigallocatechin gallate inhibits the reaction [SLCO1A2 protein results in increased uptake of estrone sulfate] (PMID 31287969)
- Erythromycin inhibits the reaction [SLCO1A2 protein results in increased uptake of estrone sulfate] (PMID 31287969)
- Genistein inhibits the reaction [SLCO1A2 protein results in increased uptake of estrone sulfate] (PMID 31287969)
- naringin inhibits the reaction [SLCO1A2 protein results in increased uptake of estrone sulfate] (PMID 31287969)
- Oxytetracycline inhibits the reaction [SLCO1A2 protein results in increased uptake of estrone sulfate] (PMID 31287969)
- Penicillins inhibits the reaction [SLCO1A2 protein results in increased uptake of estrone sulfate] (PMID 31287969)
- SLCO1A2 protein results in increased uptake of estrone sulfate (PMID 31287969)
- Tetracycline inhibits the reaction [SLCO1A2 protein results in increased uptake of estrone sulfate] (PMID 31287969)
- tilmicosin inhibits the reaction [SLCO1A2 protein results in increased uptake of estrone sulfate] (PMID 31287969)
- Tylosin inhibits the reaction [SLCO1A2 protein results in increased uptake of estrone sulfate] (PMID 31287969)
